Operon: hisS
Species: Escherichia coli K-12 MG1655
Database: RegulonDB 14.5
Location: 2639301-2640575, reverse strand
Promoter sequences: the transcription start is the capital letter

Genes in order:
1. hisS (b2514): histidine—tRNA ligase

Transcription units:
- hisS, from promoter hisSp (sigma70), start -67 from hisS, sequence agcaggttgaaaaataataacgtgatgggaagcgcctcgcttcccgtgtatgattgaaccCgcatggctcccgaaacattg. Unrated evidence, PMID 2991272.
